# DNA-binding protein SMUBP-2 (gene IGHMBP2, UniProt P38935, HMDBP11959, locus 11q13.3); also called ATP-dependent helicase IGHMBP2, Glial factor 1, Immunoglobulin mu-binding protein 2, GF-1

Organism: Homo sapiens
EC: 5.6.2.3, 5.6.2.5
Specific function: 5' to 3' helicase that unwinds RNA and DNA duplices in an ATP-dependent reaction. Acts as a transcription regulator. Required for the transcriptional activation of the flounder liver-type antifreeze protein gene. Exhibits strong binding specificity to the enhancer element B of the flounder antifreeze protein gene intron. Binds to the insulin II gene RIPE3B enhancer region. May be involved in translation (By similarity). DNA-binding protein specific to 5'-phosphorylated single-stranded guanine-rich sequence related to the immunoglobulin mu chain switch region. Preferentially binds to the 5'-GGGCT-3' motif. Interacts with tRNA-Tyr. Stimulates the transcription of the human neurotropic virus JCV.
Domains: R3H (PF01424), zf-AN1 (PF01428)

## Associated metabolites
Adenosine triphosphate; Water; ADP; Phosphate

## Gene Ontology
Biological process: protein homooligomerization; negative regulation of transcription from RNA polymerase II promoter; DNA recombination; translation; DNA replication; cell death; DNA repair; transcription, DNA-dependent
Cellular component: growth cone; cytoplasm; nucleus; ribonucleoprotein complex; axon
Molecular function: ATP-dependent 5'-3' DNA helicase activity; tRNA binding; zinc ion binding; single-stranded DNA binding; ATP-dependent 5'-3' RNA helicase activity; ribosome binding; metal ion binding; ATP binding